One subsystem of Human-GEM, a genome-scale metabolic model of Homo sapiens: 20 reactions and 37 genes.

1. lipoprotein lipase (chylomicron), EC 3.1.1.34, 3.1.1.23
   chylomicron => chylomicron remnant + 77243 TAG-chylomicron pool  (extracellular)
   Genes: MGLL or ABHD12 or SDC1 or ABHD6 or LPL or GPIHBP1
   Evidence: PMID 3942763, 1279089, 5057882, 8728311, 16200213

2. triacylglycerol acylhydrolase, EC 3.1.1.34
   H2O + TAG-chylomicron pool => 1,2-diacylglycerol-chylomicron pool + fatty acid-chylomicron pool  (extracellular)
   Genes: LPL

3. 1,2-diacyl-sn-glycerol acylhydrolase, EC 3.1.1.3
   1,2-diacylglycerol-chylomicron pool + H2O => 1-acylglycerol-chylomicron pool + fatty acid-chylomicron pool  (extracellular)
   Genes: PNPLA4 or LIPE or PNPLA3 or LIPG or AADAC or DAGLA or DAGLB or LIPC or CEL or PNLIP or PNPLA2 or LIPF or PNLIPRP1 or PNLIPRP3 or PNLIPRP2
   Evidence: PMID 11040182, 1379598, 11812220, 15224187

4. 1-acylglycerol acylhydrolase, EC 3.1.1.23
   1-acylglycerol-chylomicron pool + H2O => fatty acid-chylomicron pool + glycerol  (cytosol)
   Genes: MGLL or ABHD12 or ABHD6
   Evidence: PMID 2318975, 15272052, 8526865, 889853, 9341166

5. 1,2-diacyl-sn-glycerol acylhydrolase, EC 3.1.1.3
   1,2-diacylglycerol-LD-PI pool + H2O => 1-acylglycerol-LD-PI pool + H+ + fatty acid pool  (cytosol)
   Genes: PNPLA4 or LIPE or PNPLA3 or LIPG or AADAC or DAGLA or DAGLB or LIPC or CEL or PNLIP or PNPLA2 or LIPF or PNLIPRP1 or PNLIPRP3 or PNLIPRP2
   Evidence: PMID 11812220, 15224187

6. 1-acylglycerol acylhydrolase, EC 3.1.1.23
   1-acylglycerol-LD-PI pool + H2O => glycerol + H+ + fatty acid pool  (cytosol)
   Genes: MGLL or ABHD12 or ABHD6
   Evidence: PMID 15272052, 8526865, 889853, 9341166

7. 1,2-diacyl-sn-glycerol acylhydrolase, EC 3.1.1.3
   1,2-diacylglycerol-LD-PC pool + H2O => 1-acylglycerol-LD-PC pool + H+ + fatty acid pool  (cytosol)
   Genes: PNPLA4 or LIPE or PNPLA3 or LIPG or AADAC or DAGLA or DAGLB or LIPC or CEL or PNLIP or PNPLA2 or LIPF or PNLIPRP1 or PNLIPRP3 or PNLIPRP2
   Evidence: PMID 11812220, 15224187

8. 1-acylglycerol acylhydrolase, EC 3.1.1.23
   1-acylglycerol-LD-PC pool + H2O => glycerol + H+ + fatty acid pool  (cytosol)
   Genes: MGLL or ABHD12 or ABHD6
   Evidence: PMID 15272052, 8526865, 889853, 9341166

9. 1,2-diacyl-sn-glycerol acylhydrolase, EC 3.1.1.3
   1,2-diacylglycerol-LD-PE pool + H2O => 1-acylglycerol-LD-PE pool + H+ + fatty acid pool  (cytosol)
   Genes: PNPLA4 or LIPE or PNPLA3 or LIPG or AADAC or DAGLA or DAGLB or LIPC or CEL or PNLIP or PNPLA2 or LIPF or PNLIPRP1 or PNLIPRP3 or PNLIPRP2
   Evidence: PMID 11812220, 15224187

10. 1-acylglycerol acylhydrolase, EC 3.1.1.23
   1-acylglycerol-LD-PE pool + H2O => glycerol + H+ + fatty acid pool  (cytosol)
   Genes: MGLL or ABHD12 or ABHD6
   Evidence: PMID 15272052, 8526865, 889853, 9341166

11. 1,2-diacyl-sn-glycerol acylhydrolase, EC 3.1.1.3
   1,2-diacylglycerol-LD-PS pool + H2O => 1-acylglycerol-LD-PS pool + H+ + fatty acid pool  (cytosol)
   Genes: PNPLA4 or LIPE or PNPLA3 or LIPG or AADAC or DAGLA or DAGLB or LIPC or CEL or PNLIP or PNPLA2 or LIPF or PNLIPRP1 or PNLIPRP3 or PNLIPRP2
   Evidence: PMID 11812220, 15224187

12. 1-acylglycerol acylhydrolase, EC 3.1.1.23
   1-acylglycerol-LD-PS pool + H2O => glycerol + H+ + fatty acid pool  (cytosol)
   Genes: MGLL or ABHD12 or ABHD6
   Evidence: PMID 15272052, 8526865, 889853, 9341166

13. 1,2-diacyl-sn-glycerol acylhydrolase, EC 3.1.1.3
   1,2-diacylglycerol-LD-SM pool + H2O => 1-acylglycerol-LD-SM pool + H+ + fatty acid pool  (cytosol)
   Genes: PNPLA4 or LIPE or PNPLA3 or LIPG or AADAC or DAGLA or DAGLB or LIPC or CEL or PNLIP or PNPLA2 or LIPF or PNLIPRP1 or PNLIPRP3 or PNLIPRP2
   Evidence: PMID 11812220, 15224187

14. 1-acylglycerol acylhydrolase, EC 3.1.1.23
   1-acylglycerol-LD-SM pool + H2O => glycerol + H+ + fatty acid pool  (cytosol)
   Genes: MGLL or ABHD12 or ABHD6
   Evidence: PMID 15272052, 8526865, 889853, 9341166

15. Acyl-CoA:glycerone-phosphate O-acyltransferase, EC 2.3.1.42
   DHAP + acyl-CoA pool => acylglycerone-phosphate + CoA  (cytosol)
   Genes: GNPAT

16. ATP:1,2-diacylglycerol 3-phosphotransferase, EC 2.7.1.107
   1,2-diacylglycerol-LD-TAG pool + ATP => ADP + H+ + phosphatidate-LD-TAG pool  (cytosol)
   Genes: DGKG or DGKA or DGKD or DGKH or DGKB or DGKQ or DGKZ or DGKE or DGKI or DGKK

17. acyl-CoA:1,2-diacyl-sn-glycerol O-acyltransferase, EC 2.3.1.20, 2.3.1.22
   1,2-diacylglycerol-LD-TAG pool + acyl-CoA pool => CoA + TAG-LD pool  (cytosol)
   Genes: DGAT2 or MOGAT3 or MOGAT1 or MOGAT2 or DGAT1
   Evidence: PMID 9789033

18. triacylglycerol acylhydrolase, EC 3.1.1.3
   H2O + TAG-LD pool => 1,2-diacylglycerol-LD-TAG pool + H+ + fatty acid pool  (cytosol)
   Genes: PNPLA4 or LIPE or PNPLA3 or LIPG or AADAC or DAGLA or DAGLB or LIPC or CEL or PNLIP or PNPLA2 or LIPF or PNLIPRP1 or PNLIPRP3 or PNLIPRP2
   Evidence: PMID 11812220, 15224187

19. 1,2-diacyl-sn-glycerol acylhydrolase, EC 3.1.1.3
   1,2-diacylglycerol-LD-TAG pool + H2O => 1-acylglycerol-LD-TG1 pool + H+ + fatty acid pool  (cytosol)
   Genes: PNPLA4 or LIPE or PNPLA3 or LIPG or AADAC or DAGLA or DAGLB or LIPC or CEL or PNLIP or PNPLA2 or LIPF or PNLIPRP1 or PNLIPRP3 or PNLIPRP2
   Evidence: PMID 11812220, 15224187

20. 1-acylglycerol acylhydrolase, EC 3.1.1.23
   1-acylglycerol-LD-TG1 pool + H2O => glycerol + H+ + fatty acid pool  (cytosol)
   Genes: MGLL or ABHD12 or ABHD6
   Evidence: PMID 15272052, 8526865, 889853, 9341166

Genes: MGLL, ABHD12, SDC1, ABHD6, LPL, GPIHBP1, PNPLA4, LIPE, PNPLA3, LIPG, AADAC, DAGLA, DAGLB, LIPC, CEL, PNLIP, PNPLA2, LIPF, PNLIPRP1, PNLIPRP3, PNLIPRP2, DGKG, DGKA, DGKD, DGKH, DGKB, DGKQ, DGKZ, DGKE, DGKI, DGKK, DGAT2, MOGAT3, MOGAT1, MOGAT2, DGAT1, GNPAT

Subsystem: Acylglycerides metabolism